The Iron/Lead Transporter (ILT) Family (TC 2.A.108)

Transporter Classification Database family. Class 2: Electrochemical Potential-driven Transporters; subclass 2.A: Porters (uniporters, symporters, antiporters). Superfamily: LysE Superfamily.

The ILT family includes two families, the iron-transporting OFeT family and the lead-transporting PbrT family (see below). All sequenced homologues of the ILT family have been multiply aligned, and conserved motifs, including fully conserved acidic residues in putative transmembrane segments (TMSs) 1 and 4, previously implicated in heavy metal binding, have been identified (Debut et al. 2006). Topological analyses confirmed the presence of 7 conserved TMSs in a 3 + 3 + 1 arrangement where the two 3 TMS elements are internally repeated. Phylogenetic analyses revealed the presence of several sequence divergent clusters of orthologous proteins that group roughly according to the phylogenes of the organisms of origin (Debut et al., 2006).

Yeast (Saccharomyces cerevisiae, Candida albicans and Schizosaccharomyces pombe) and other fungi possess high affinity (Km ≈0.1 µM) Fe2+ uptake systems. These systems depend on cell surface ferroxidases to convert extracellular Fe2+ to Fe3+ which can then be taken up either via a low affinity (30 µM) transporter of the FeT family (TC #9.A.9) or a high affinity OFeT family transporter described here. Two gene products are required for high affinity Fe2+ transport, Fet3p which is the oxidase, and Ftr1p which is the permease component. The oxidase is homologous to copper oxidases (CopD; TC# 1.B.76.1.4 and 9.B.62.1.5) that do not transport copper ions but may be required for copper uptake.

Fet3p of S. cerevisiae is a multicopper oxidase (636 amino acyl residues) which spans the plasma membrane once (residues 561-584) and has two multicopper oxidase domains (residues 121-141 and 483-494), which possess the ferroxidase activity on the external surface of the plasma membrane. It is a member of the multicopper oxidase family and is therefore homologous to laccase (benzenediol:oxygen oxidoreductase or ligninolytic phenol oxidase), as well as L-ascorbate oxidase, ceruloplasmin and dihydrogeodin oxidase. Its copper binding domain is homologous to that of the PcoA copper binding protein of E. coli.

Ftr1p is a protein of 404 amino acyl residues which may span the membrane seven times (Debut et al., 2006). It exhibits homology with other yeast ORFs as well as algal, bacterial and archaeal ORFs. The bacterial and archaeal ORFs are highly divergent from the yeast proteins and may therefore serve dissimilar functions. Recently a bacterial iron transporter has been characterized from a marine magnetotactic α-proteobacterium (Dubbels et al., 2004), but errors in the sequence precluded inclusion of this protein in TCDB.

Simultaneous expression of Fet3p and Ftr1p in yeast is required for proper localization of either protein at the cell surface, suggesting that a complex of the two proteins is formed. Both proteins are coordinately regulated, being expressed at high levels when iron is absent and repressed when iron is replete.

A group translocation reaction in which Fe2+ is simultaneously oxidized and transported to Fe3+ has been suggested but not demonstrated. Alternatively, Fe2+ may be oxidized by Fet3p to Fe3+ which may be passed from the Fet3p active site directly to the binding site for Fe3+ in Ftr1. Still another possibility is that Fet3p functions only indirectly in transport by allowing membrane insertion, localization or stability of Ftr1p due to the formation of a complex between these two proteins. Regardless of these possibilities, it is not known if a channel or carrier mechanism operates, and the nature of the energy coupling process for transport is not established.

A dipartite iron uptake system, FetM (646 aas; 8 TMSs in a 1 7 arrangement)/FetP (a periplasmic protein that enhances iron uptake by FetM) has been characterized (Koch et al. 2011). FetP binds Cu++ and Mn++ at two different sites, 1.3 Å apart, in this homodimeric protein. The 3-d structure with two Cu++ bound to each of the two subunits revealed different geometries at the two sites. FetMP may be a iron permease with an iron scavenging function, and possibly also an iron reducing function (Koch et al. 2011).

The generalized transport reactions for the OFeT family are:

(1) Fe3+ (out) → Fe3+ (in)

(2) Fe2+ (out) + 1/4 O2 (out) → Fe3+ (in) + 1/2 H2O (out)

A single protein, PbrT, encoded within the lead resistance locus of Ralstonia metallidurans CH34, serves as the prototype for the PbrT family. This protein, when overexpressed, increases sensitivity to Pb2+. The protein exhibits a single N-terminal hydrophobic segment (a putative TMS), plus 6 additional putative TMSs in the C-terminal region (residues 420-650) of this 652 aas protein (Debut et al., 2006). An N-terminal region (residues 100-218) shows sequence similarity to the C-terminal cytochrome C6 domain of the diheme c-type cytochrome, FixP, of Azorhizobium caulinodans (30% identity). The C-terminal transmembrane domain (residues 223-619) shows sequence similarity to members of the oxidase-dependent Fe2+ transporter, OFeT, family (TC #9.A.10) including the Ftr1 iron transporter of Saccharomyces cerevisiae (TC #9.A.10.1.1) (30% identity). Thus, PbrT is related to the OFeT family, both structurally and functionally. An N-terminal domain (residues 100-218 in the R. metallidurans protein) shows similarity to the C-terminal cytochrome C6 domain in the diheme c-type cytochrome, FixP of Azorhizobium caulinodans (Debut et al., 2006). We designate the family including both the OFeT and PbrT families the Fe/Pb-Transporter (ILT) superfamily.

Some bacteria have Fe2+ transporters that resemble PbrT more than members of the OFeT family. Members of both the OFeT and PbrT families contain two REXXE motifs in their TMSs. In EfeU of E. coli (TC# 9.A.10.2.3) the first motif is required for Fe2+ transport (Grosse et al. 2006).

The generalized transport reactions catalyzed by members of the PbrT family are:

Pb2+ (out) → Pb2+ (in)

Fe2+ (out) → Fe2+ (in)